Cannabis Biomolecule Effects on Cancer Cells and Cancer Stem Cells: Cytotoxic, Anti-Proliferative, and Anti-Migratory Activities
Cannabis Biomolecule Effects on Cancer Cells and Cancer Stem Cells: Cytotoxic, Anti-Proliferative, and Anti-Migratory Activities. Hadar Peeri, et al. Biomolecules. 2022 Apr;12(4):491. PMC9028333, F1

The main molecular mechanisms underlying the anti-tumor effects of C. sativa phytocannabinoids on glioma cells and glioblastoma stem cells. Phytocannabinoids inhibit cell viability and motility through various cannabinoid receptor (CB)-mediated mechanisms. THC acts as an agonist of both CB1 and CB2 receptors; CBD may act as a CB1 antagonist. The activation of CB1 or CB2 stimulates the synthesis and accumulation of ceramides (orange shape) and, as a result, triggers the induction of p8. This leads to the inhibition of cell migration and invasion through the downregulation of MMPs. Furthermore, p8 promotes the upregulation of ER-stress-related genes ATF-4, CHOP, and TRIB-3, followed by inhibition of the Akt-mTORC1 axis and initiation of autophagy, which is upstream of apoptosis. In addition, inhibition of Akt leads to the overexpression of BAD and consequently induces apoptosis via the intrinsic mitochondrial pathway. Another signaling pathway activated by ceramides is p38-MAPK, which involves both apoptosis activation and inhibition of CSC self-renewal through the downregulation of stemness regulators, such as p-STAT3, Id1, and Sox2 (yellow shapes). Green arrows represent upregulation and red arrows represent downregulation of biological processes. Purple shapes represent genes or proteins, and blue shapes represent biological processes.

Candidate Homo sapiens genes, from OCR of the figure and alias matching: ATF4, TRIB3, BAD, MTOR, ID1, SOX2
